arylalkyl acylamidase
Rhea reaction RHEA:23952

Enzyme classification: EC 3.5.1.76, arylalkyl acylamidase
Equation: N-(2-phenylethyl)acetamide + H2O = 2-phenylethylamine + acetate
Left side:
- N-(2-phenylethyl)acetamide [N-acetylphenylethylamine]: CHEBI:18177; formula C10H13NO, charge 0; SMILES CC(=O)NCCc1ccccc1
- H2O [water]: CHEBI:15377; formula H2O, charge 0; SMILES O
Right side:
- 2-phenylethylamine [2-phenylethanaminium]: CHEBI:225237; formula C8H12N, charge 1; SMILES [NH3+]CCc1ccccc1
- acetate: CHEBI:30089; formula C2H3O2, charge -1; SMILES CC(=O)[O-]
Reaction SMILES (left to right): CC(=O)NCCC1=CC=CC=C1.[H]O[H]>>[NH3+]CCC1=CC=CC=C1.CC(=O)[O-]
Status: approved, chemically balanced.
Gene Ontology function: GO:0050536 (S)-N-acetyl-1-phenylethylamine hydrolase activity
Cross-references: MetaCyc 3.5.1.85-RXN; KEGG R07301
Specific form of: an N-acetylarylalkylamine + H2O = an aralkylamine + acetate (RHEA:10352)

Literature: PMID:1396711
